Regulon: pdhR regulon
Species: Escherichia coli K-12 MG1655
Database: CoryneRegNet 7
Regulator gene: b0113, DNA-binding transcriptional dual regulator PdhR

Activated targets (5):
Operon starting at b4291
  - fecB (b4290), ferric citrate ABC transporter periplasmic binding protein: experimental (RegulonDB)
  - fecD (b4288), ferric citrate ABC transporter membrane subunit FecD: experimental (RegulonDB)
  - fecC (b4289), ferric citrate ABC transporter membrane subunit FecC: experimental (RegulonDB)
  - fecE (b4287), ferric citrate ABC transporter ATP binding subunit: experimental (RegulonDB)
  - fecA (b4291), ferric citrate outer membrane transporter: site CAATCGAAATAAGAATT, experimental (RegulonDB)

Repressed targets (36):
Operon starting at b2979
  - glcG (b2977), putative heme-binding protein GlcG: experimental (RegulonDB)
  - glcE (b4468), glycolate dehydrogenase, predicted FAD-binding subunit: experimental (RegulonDB)
  - glcB (b2976), malate synthase G: experimental (RegulonDB)
  - glcF (b4467), glycolate dehydrogenase,: experimental (RegulonDB)
  - glcD (b2979), glycolate dehydrogenase, predicted FAD-linked subunit: site TACCGGTCAGACCATTT, experimental (RegulonDB)
  - glcA (b2975), glycolate/lactate:H(+) symporter GlcA: experimental (RegulonDB)
Operon starting at b0081
  - ftsI (b0084), peptidoglycan DD-transpeptidase FtsI: experimental (RegulonDB)
  - murF (b0086), UDP-N-acetylmuramoyl-tripeptide--D-alanyl-D-alanine ligase: experimental (RegulonDB)
  - ftsA (b0094), cell division protein FtsA: experimental (RegulonDB)
  - ftsW (b0089), peptidoglycan glycosyltransferase FtsW: experimental (RegulonDB)
  - murE (b0085), UDP-N-acetylmuramoyl-L-alanyl-D-glutamate--2,6-diaminopimelate ligase: experimental (RegulonDB)
  - murG (b0090), N-acetylglucosaminyl transferase: experimental (RegulonDB)
  - ftsZ (b0095), cell division protein FtsZ: experimental (RegulonDB)
  - murD (b0088), UDP-N-acetylmuramoyl-L-alanine--D-glutamate ligase: experimental (RegulonDB)
  - ddlB (b0092), D-alanine--D-alanine ligase B: experimental (RegulonDB)
  - murC (b0091), UDP-N-acetylmuramate--L-alanine ligase: experimental (RegulonDB)
  - lpxC (b0096), UDP-3-O-acyl-N-acetylglucosamine deacetylase: experimental (RegulonDB)
  - ftsQ (b0093), cell division protein FtsQ: experimental (RegulonDB)
  - rsmH (b0082), 16S rRNA m(4)C1402 methyltransferase: experimental (RegulonDB)
  - mraZ (b0081), DNA-binding transcriptional repressor MraZ: site GACTGGCTTGACAAGCT, experimental (RegulonDB)
  - mraY (b0087), phospho-N-acetylmuramoyl-pentapeptide-transferase: experimental (RegulonDB)
  - ftsL (b0083), cell division protein FtsL: experimental (RegulonDB)
Operon starting at b0113
  - aceE (b0114), pyruvate dehydrogenase E1 component: experimental (RegulonDB)
  - pdhR (b0113), DNA-binding transcriptional dual regulator PdhR: site AATTGGTAAGACCAATT, experimental (RegulonDB)
  - lpd (b0116), lipoamide dehydrogenase: experimental (RegulonDB)
  - aceF (b0115), pyruvate dehydrogenase E2 subunit: experimental (RegulonDB)
Operon starting at b0461
  - tomB (b0461), Hha toxicity modulator TomB: site AATTGGTGACACTAATA, experimental (RegulonDB)
  - hha (b0460), hemolysin expression-modulating protein Hha: experimental (RegulonDB)
Operon starting at b0432
  - cyoE (b0428), heme O synthase: experimental (RegulonDB)
  - cyoA (b0432), cytochrome bo3 subunit 2: site AATTGGTATAACCAATG, experimental (RegulonDB)
  - cyoC (b0430), cytochrome bo3 subunit 3: experimental (RegulonDB)
  - cyoB (b0431), cytochrome bo3 subunit 1: experimental (RegulonDB)
  - cyoD (b0429), cytochrome bo3 subunit 4: experimental (RegulonDB)
- hemL (b0154), glutamate-1-semialdehyde 2,1-aminomutase: site TATTTGTATGACCAATA, experimental (RegulonDB)
- ndh (b1109), NADH:quinone oxidoreductase II: site TTTTGGTATGACCAATG, experimental (RegulonDB)
- grcA (b2579), stress-induced alternate pyruvate formate-lyase subunit: site AATTGGTAAAACCATTG, experimental (RegulonDB)
